(3R)-3-(2,4-dihydroxyphenyl)-3,4-dihydro-2H-1-benzopyran-4,7-diol (cpd30781) in ModelSEED biochemistry

formula C15H14O5, charge 0, mass 274.273; SMILES Oc1ccc([C@@H]2COc3cc(O)ccc3[C@@H]2O)c(O)c1; InChIKey GEFJKNBTBQBFOH-WFASDCNBSA-N

Synonyms: (3R,4R)-3-(2,4-dihydroxyphenyl)-3,4-dihydro-2H-1-benzopyran-4,7-diol; (3R,4R)-3-(2,4-dihydroxyphenyl)-3,4-dihydro-2H-chromene-4,7-diol; (3R,4R)-3-(2,4-dihydroxyphenyl)chromane-4,7-diol; (3R,4R)-7,2',4'-trihydroxyisoflavanol

MetaCyc CPD-14740; ChEBI 142869

Consumed in:
- NADP + (3R)-3-(2,4-dihydroxyphenyl)-3,4-dihydro-2H-1-benzopyran-4,7-diol <=> NADPH + H+ + 2'-Hydroxydihydrodaidzein (rxn45015)
- (3R)-3-(2,4-dihydroxyphenyl)-3,4-dihydro-2H-1-benzopyran-4,7-diol => H2O + (6aR,11aR)-3,9-Dihydroxypterocarpan (rxn46073)